Organism: Carboxydothermus hydrogenoformans (strain ATCC BAA-161 / DSM 6008 / Z-2901)

Sub-pathway: 5-aminolevulinate from L-glutamyl-tRNA(Glu)
Step 1 of 2: Glutamyl-tRNA reductase, gene hemA (CHY_1207), UniProt Q3ACT4, EC 1.2.1.70
  (S)-4-amino-5-oxopentanoate + tRNA(Glu) + NADP(+) = L-glutamyl-tRNA(Glu) + NADPH + H(+) [RHEA:12344]
  Evidence for the pathway: by sequence model
Step 2 of 2: Glutamate-1-semialdehyde 2,1-aminomutase, gene hemL (CHY_1212), UniProt Q3ACS9, EC 5.4.3.8
  (S)-4-amino-5-oxopentanoate = 5-aminolevulinate [RHEA:14265]
  Cofactors: pyridoxal 5'-phosphate
  Location: Cytoplasm
  Evidence for the pathway: by sequence model

Sub-pathway: coproporphyrinogen-III from 5-aminolevulinate
Step 2 of 4: Porphobilinogen deaminase, gene hemC (CHY_1208), UniProt Q3ACT3, EC 2.5.1.61
  4 porphobilinogen + H2O = hydroxymethylbilane + 4 NH4(+) [RHEA:13185]
  Cofactors: dipyrromethane
  Evidence for the pathway: by sequence model
Step 4 of 4: Uroporphyrinogen decarboxylase, gene hemE (CHY_0483), UniProt Q3AEU3, EC 4.1.1.37
  uroporphyrinogen III + 4 H(+) = coproporphyrinogen III + 4 CO2 [RHEA:19865]
  Location: Cytoplasm
  Evidence for the pathway: by sequence model

Pathway: protoporphyrin-IX biosynthesis (porphyrin-containing compound metabolism) in Carboxydothermus hydrogenoformans (strain ATCC BAA-161 / DSM 6008 / Z-2901).
